Activin signalling pathway
From basic scientific research to the development of new drugs for pulmonary arterial hypertension: insights from activin-targeting agents. Christophe Guignabert, et al. Breathe (Sheff). 2025 Jan;21(1). PMC11747879, F2

The activin signalling pathway. The activin signalling pathway is a subset of the bone morphogenetic protein (BMP)/transforming growth factor (TGF)-β pathway. Activins are dimers composed of two inhibin-beta chains (inhibin-βA and -βB) that have a high affinity for the type 2 receptors, ACTRIIA and ACTRIIB. Upon binding of activin A, activin B or activin A/B, these receptors recruit a type 1 receptor (ALK4 or ALK7). This recruitment leads to the phosphorylation of Smad2/3, which occurs to varying degrees and durations. The phosphorylated Smad2/3 then translocates to the nucleus in complex with Smad4 to regulate the expression of target genes involved in various cellular functions. These cellular functions include the modulation of endothelial cell activities such as tube formation, the regulation of smooth muscle cell contractility, and the recruitment and activation of inflammatory and immune cells. The pathway is tightly regulated at multiple levels, starting from the formation of activin dimers. The inhibin-β chains can also bind to an inhibin-α chain to form inhibin A and inhibin B, which do not induce the phosphorylation of Smad2/3. Furthermore, the binding of activin A, B, or A/B dimers can be inhibited by follistatin and follistatin-like 3 (FSTL3). Figure created with BioRender

Automatic matches of the figure's words to Homo sapiens gene names (unchecked): FSTL3, SMAD2, SMAD3, SMAD4
